Foxj1 (MGI:MGI:1347474)
Organism: Mus musculus
Type: Gene Ontology causal activity model

Annotated activities:
- Foxj1 acts causally upstream of or within regulation of epithelial cell differentiation [direct assay: PMID 16574095]
- Foxj1 acts causally upstream of or within establishment of apical/basal cell polarity (occurs in trachea epithelium) [mutant phenotype: PMID 14996907]
- Foxj1 acts causally upstream of or within heart development [mutant phenotype: PMID 25807483]
- Foxj1 acts causally upstream of or within positive regulation of transcription by RNA polymerase II [direct assay: PMID 16574095]
- Foxj1 acts causally upstream of or within positive regulation of transcription by RNA polymerase II (input Cfap43) [mutant phenotype: PMID 31884020]
- Foxj1 acts causally upstream of or within determination of left/right symmetry [mutant phenotype: PMID 25807483]
- Foxj1 acts causally upstream of or within left/right pattern formation [mutant phenotype: PMID 10873152]
- Foxj1 acts causally upstream of or within motile cilium assembly (occurs in node) [genetic interaction: PMID 22357932]
Other statements:
- Foxj1 (located in nucleus (part of left lung epithelium)) [direct assay: PMID 11724907]
- Foxj1 (located in nucleus (part of pulmonary alveolar epithelial cell)) [direct assay: PMID 16574095]
- Foxj1 (located in nucleus (part of respiratory tract; part of ciliated epithelial cell)) [direct assay: PMID 17383628]
- Foxj1 (located in nucleus) [direct assay: PMID 14625387]
- Foxj1 (located in nucleus) [direct assay: PMID 35087169]